sulindac derivative IND 12
Canis lupus familiaris, Comparative Toxicogenomics Database, MeSH C452601

Sulindac derivative IND 12 results in decreased activity of protein:
- RAF1, RHOA (PMID 11912145)

Sulindac derivative IND 12 results in increased expression of protein:
- CDH1 (PMID 11912145)

Sulindac derivative IND 12 results in increased activity of protein:
- RAC1 (PMID 11912145)

Interactions in context:
- sulindac derivative IND 12 promotes the reaction [CDH1 protein binds to CTNNB1 protein] (PMID 11912145)
- HRAS protein affects the reaction [sulindac derivative IND 12 results in decreased phosphorylation of and results in decreased activity of MAPK1 protein] (PMID 11912145)
- HRAS protein affects the reaction [sulindac derivative IND 12 results in decreased phosphorylation of and results in decreased activity of MAPK3 protein] (PMID 11912145)
- sulindac derivative IND 12 results in decreased phosphorylation of and results in decreased activity of MAPK1 protein (PMID 11912145)
- sulindac derivative IND 12 results in decreased phosphorylation of and results in decreased activity of MAPK3 protein (PMID 11912145)
